CCNO (Homo sapiens): relations recorded in PhosphoSitePlus

CCNO has its phosphorylation controlled by CDK2 [PMID 18691976, 19369195, 20097925, 21712546, 23186163, 23749302 and 5 more].